pentose phosphate pathway (non-oxidative branch) (MetaCyc pathway)

6 reactions in ModelSEED biochemistry, ordered through shared intermediates.

1. Glyceraldehyde3-phosphate + Sedoheptulose7-phosphate <=> ribose-5-phosphate + D-Xylulose5-phosphate
  Sedoheptulose-7-phosphate:D-glyceraldehyde-3-phosphate glycolaldehyde transferase, rxn01200; EC 2.2.1.1; dG'0 0.3 +/- 0.3 kcal/mol (openTECR)
2. ribose-5-phosphate <=> D-Ribulose5-phosphate
  D-ribose-5-phosphate aldose-ketose-isomerase, rxn00777; EC 5.3.1.6; dG'0 0.7 +/- 0.3 kcal/mol (openTECR)
3. D-Ribulose5-phosphate <=> D-Xylulose5-phosphate
  D-Ribulose-5-phosphate 3-epimerase, rxn01116; EC 5.1.3.1; dG'0 -0.2 +/- 0.3 kcal/mol (openTECR)
4. Glyceraldehyde3-phosphate + beta-D-Fructose 6-phosphate <=> D-Xylulose5-phosphate + D-Erythrose4-phosphate
  beta-D-Fructose 6-phosphate:D-glyceraldehyde-3-phosphate glycolaldehyde transferase, rxn15271; EC 2.2.1.1; dG'0 1.8 +/- 0.4 kcal/mol (openTECR)
5. Glyceraldehyde3-phosphate + Sedoheptulose7-phosphate <=> D-fructose-6-phosphate + D-Erythrose4-phosphate
  sedoheptulose-7-phosphate:D-glyceraldehyde-3-phosphate glyceronetransferase, rxn01333; EC 2.2.1.2; dG'0 0.0 +/- 0.3 kcal/mol (openTECR)
6. Glyceraldehyde3-phosphate + Sedoheptulose7-phosphate <=> D-Erythrose4-phosphate + beta-D-Fructose 6-phosphate
  TRANSALDOL-RXN.d, rxn29919; EC 2.2.1.2; dG'0 0.0 +/- 0.3 kcal/mol (openTECR)

Classes: Pentose Phosphate Pathways; Formaldehyde Assimilation; C1 Compound Utilization and Assimilation; ; Sugar Degradation; Carbohydrate Degradation; Generation of Precursor Metabolite and Energy; Degradation/Utilization/Assimilation

Contained in: pentose phosphate pathway; formaldehyde assimilation II (assimilatory RuMP Cycle); Rubisco shunt; formaldehyde assimilation III (dihydroxyacetone cycle); superpathway of glucose and xylose degradation

Contains: pentose phosphate pathway (partial)